A KEGG ortholog group

Reactions catalysed:
* Neamine + 2-Oxoglutarate <=> 6'-Dehydro-6'-oxoparomamine + L-Glutamate (R08897)

Pathways:
* Neomycin, kanamycin and gentamicin biosynthesis (map00524)
* Biosynthesis of secondary metabolites (map01110)

Functional classification:
* KEGG Orthology (KO) > Brite Hierarchies > Protein families: metabolism > Amino acid related enzymes
* Enzymes > 2. Transferases > 2.6  Transferring nitrogenous groups > 2.6.1  Transaminases > 2.6.1.93  this ortholog
* Amino acid related enzymes > Aminotransferase (transaminase) > Class III

Name of this ortholog: neamine transaminase
KEGG ortholog K13553
Symbol: btrB
EC: 2.6.1.93

References:
* Kudo F et al. Extended sequence and functional analysis of the butirosin biosynthetic gene cluster in Bacillus circulans SANK 72073. J Antibiot (Tokyo) 58:373-9 (2005) doi:10.1038/ja.2005.47
* Kudo F and Eguchi T. Biosynthetic enzymes for the aminoglycosides butirosin and neomycin. Methods Enzymol 459:493-519 (2009) doi:10.1016/S0076-6879(09)04620-5
